A KEGG ortholog group

Reactions catalysed
S-Adenosyl-L-homocysteine + H2O <=> S-Ribosyl-L-homocysteine + Adenine (R00194)
5'-Methylthioadenosine + H2O <=> Adenine + 5-Methylthio-D-ribose (R01401)
6-Amino-6-deoxyfutalosine + H2O <=> Dehypoxanthine futalosine + Adenine (R10668)

Pathways
Ubiquinone and other terpenoid-quinone biosynthesis (map00130)
Cysteine and methionine metabolism (map00270)
Metabolic pathways (map01100)
Biosynthesis of secondary metabolites (map01110)
Biosynthesis of cofactors (map01240)

Modules
Menaquinone biosynthesis, modified futalosine pathway (M00931)

Functional classification
Enzymes > 3. Hydrolases > 3.2  Glycosylases > 3.2.2  Hydrolysing N-glycosyl compounds > 3.2.2.9  adenosylhomocysteine nucleosidase
Enzymes > 3. Hydrolases > 3.2  Glycosylases > 3.2.2  Hydrolysing N-glycosyl compounds > 3.2.2.30  aminodeoxyfutalosine nucleosidase

The ortholog described above: adenosylhomocysteine/aminodeoxyfutalosine nucleosidase
KEGG ortholog K18284
EC: 3.2.2.9, 3.2.2.30

Cross-references
COG: COG0775
GO: 0008782

References
Kim RQ et al. Structural enzymology of Helicobacter pylori methylthioadenosine nucleosidase in the futalosine pathway. Acta Crystallogr D Biol Crystallogr 70:177-85 (2014) doi:10.1107/S1399004713026655
